Reaction catalysed:
- 6-aminohexanoate + 2-oxoglutarate = 6-oxohexanoate + L-glutamate
Rhea reactions: 6-aminohexanoate + 2-oxoglutarate = 6-oxohexanoate + L-glutamate (RHEA:58200)

This is EC 2.6.1.116, 6-aminohexanoate aminotransferase.
Class: Transferases (EC 2.-.-.-) > Transferring nitrogenous groups (EC 2.6.-.-) > Transaminases (EC 2.6.1.-)
Comments:
- The enzyme, characterized from the bacterium Arthrobacter sp. KI72, participates in the degradation of nylon-6.
- Glyoxylate can serve as an alternative amino group acceptor with similar efficiency.
